# PrpR regulon

Organism: Vibrio harveyi ATCC BAA-1116
Source: RegPrecise 3
Regulator type: Transcription factor
Regulation mode: repressor
Size: 6 genes in 1 operons
Method: comparative genomics reconstruction; positions are relative to the first gene's start codon

Regulated operons:
Operon prpR-prpB-prpC-acnD-prpF-prpE
  Sites: ATTGTCGACAAT at -186 (score 5.8); ATTGTCGACAAT at -102 (score 5.8); ATTGTCGACAAT at -83 (score 5.8); ATTGTTGACACT at -40 (score 4.9)
  prpR (VIBHAR_02398): Propionate catabolism operon transcriptional regulator of GntR family
  prpB (VIBHAR_02397): Methylisocitrate lyase (EC 4.1.3.30)
  prpC (VIBHAR_02396): 2-methylcitrate synthase (EC 2.3.3.5)
  acnD (VIBHAR_02395): Aconitate hydratase, predicted 2-methylcitrate dehydratase FeS dependent (EC 4.2.1.79)
  prpF (VIBHAR_02394): Aconitase accessory protein PrpF
  prpE (VIBHAR_02393): Propionyl-CoA synthetase (EC 6.2.1.17)

Biological process: Methylcitrate utilization
Effector: 2-methylcitrate
Regulator family: GntR/Others
Regulator locus tag: VIBHAR_02398
Regulog: PrpR - Vibrionales
